When miR-412-5p is underexpressed, Xpo1 is upregulated, which results in the excessive exporting of p53 and FOXO from the nucleus
How Can Molecules Induce Hemorrhoids? The Role of Genetics and Epigenetics in Hemorrhoidal Disease. Barbara Parol, et al. Int J Mol Sci. 2025 Oct;26(19). PMC12524921, F1

When miR-412-5p is underexpressed, Xpo1 is upregulated, which results in the excessive exporting of p53 and FOXO from the nucleus. The lack of p53 and FOXO in the nucleus reduces the expression of SHC genes—p46SHC, p52SHC, and p66SHC, which inhibits the p53–p66SHC–p16 pathway. This leads to uncontrolled proliferation and angiogenesis, contributing to the formation of pathological hemorrhoids (Xpo1—Exportin-1, p53—tumor suppressor protein, FOXO—Forkhead box O transcription factor, SHC—Src homology 2 domain-containing (p46SHC, p52SHC, p66SHC), p16—cyclin-dependent kinase inhibitor involved in cell cycle arrest). Created in BioRender. Mazurek, M. (2025) https://BioRender.com/c8w1axi
